A KEGG ortholog group

Reactions catalysed:
- Succinyl-CoA + Itaconate <=> Succinate + Itaconyl-CoA (R02407)
- Succinyl-CoA + (S)-2-Methylmalate <=> Succinate + (3S)-Citramalyl-CoA (R03154)

Pathways:
- C5-Branched dibasic acid metabolism (map00660)
- Metabolic pathways (map01100)

Functional classification:
- Enzymes > 2. Transferases > 2.8  Transferring sulfur-containing groups > 2.8.3  CoA-transferases > 2.8.3.22  succinyl-CoA---L-malate CoA-transferase

The ortholog described above: itaconate CoA-transferase
KEGG ortholog K18289
Symbol: ict-P
EC: 2.8.3.-, 2.8.3.22

Genes in model organisms:
- Pseudomonas aeruginosa PAO1: PA0882

Cross-references:
- COG: COG1804
- GO: 0047370

References:
- Sasikaran J et al. Bacterial itaconate degradation promotes pathogenicity. Nat Chem Biol 10:371-7 (2014) doi:10.1038/nchembio.1482
